Regulon: CopR regulon
Organism: Streptococcus pneumoniae TIGR4
Source: RegPrecise 3
Regulator type: Transcription factor
Regulation mode: repressor
Size: 3 genes in 1 operons
Method: comparative genomics reconstruction; positions are relative to the first gene's start codon
Biological process: Copper homeostasis
Effector: Copper ion, (Cu2+)
Regulator family: CopY
Regulator locus tag: SP_0727
Regulog: CopR - Streptococcaceae

Regulated operons:
Operon copR-copA2-copA
  Sites: TAATTGACAAATGTAGATTT at -67 (score 6); TAATTGACAAATGTAGATTT at -27 (score 6)
  copR (SP_0727): Copper transport transcriptional regulator CopR, CopY family
  copA2 (SP_0728): Copper-exporting ATPase (EC 3.6.3.4)
  copA (SP_0729): Copper-translocating P-type ATPase (EC 3.6.3.4)
